MNXR154964: Transport of Prostaglandin J2, Diffusion

Reaction: prostaglandin J2 [side 1] = prostaglandin J2 [side 2]
Mass and charge balanced. Transport between compartments.
Compounds:
- prostaglandin J2 (MNXM7704; chebi:133396), C20H29O4, charge -1, SMILES CCCCC[C@H](O)/C=C/[C@H]1C(=O)C=C[C@@H]1C/C=C\CCCC(=O)[O-]

The same reaction in each source database:
- BiGG C05957td (Transport of Prostaglandin J2, Diffusion): Prostaglandin J2 [extracellular] = Prostaglandin J2 [cytosol]
- BiGG EX_C05957_e (Exchange of Prostaglandin J2): Prostaglandin J2 [model boundary] = Prostaglandin J2 [extracellular]
